Possible Homo sapiens genes, matched automatically to the figure's text: XBP1, CRYAA, NLRP3, ATF4, STAT3

Caption: Mechanisms of TMAO inducing cell Apoptosis. The mechanisms through which TMAO induces cell apoptosis via the endoplasmic reticulum (ER) and mitochondrial pathways. TMAO induces ER stress, activating the PERK/ATF-4 and IRE-1α/XBP-1s signaling pathways, leading to apoptosis, inflammation, and vascular injury. Additionally, TMAO-induced apoptosis may result from reduced SERCA activity and disrupted calcium homeostasis. It also promotes mitochondrial reactive oxygen species (mtROS) production and activates NLRP3 inflammasomes, which upregulate IL-1β and further drive apoptosis. TMAO triggers apoptosis by activating the ASK-JNK and SIRT1 pathways. Conversely, TMAO may inhibit apoptosis by mitigating aggregation and ER stress caused by G98R αA-crystallin. Created in BioRender. Ge, P. (2025) https://BioRender.com/t03q624
Paper: Decoding TMAO in the Gut-Organ Axis: From Biomarkers and Cell Death Mechanisms to Therapeutic Horizons. Jie Liu, et al. Drug Des Devel Ther. 2025;19(NA). PMC12049683, F3
Pathway figure: TMAO inducing cell Apoptosis
